# pigw, phosphatidylinositol glycan anchor biosynthesis, class W (Danio rerio)

Lipid-related gene in the LIPID MAPS Proteome Database (LMP012324). Gene ID 100136853. UniProt F1QAR3.

Synonyms: zgc:175274
Function: Probable acetyltransferase, which acetylates the inositol ring of phosphatidylinositol during biosynthesis of GPI- anchor.
Pathway: Glycolipid biosynthesis; glycosylphosphatidylinositol- anchor biosynthesis.
Similarity: Belongs to the PIGW family.
Subcellular Location: Endoplasmic reticulum membrane ; Multi-pass membrane protein .
GO function: transferase activity, transferring acyl groups (IEA)
GO process: GPI anchor biosynthetic process (IEA)
GO component: endoplasmic reticulum membrane (IEA); integral component of membrane (IEA)
Domains: GWT1